# Targets of SFL1

Organism: Saccharomyces cerevisiae S288C
Source: Saccharomyces Genome Database

Targets (6):
- PTR2 (YKR093W), Ptr2p: microarray RNA expression level
- FLO10 (YKR102W), Flo10p: microarray RNA expression level
- YMR173W-A: microarray RNA expression level
- FRE4 (YNR060W), ferric-chelate reductase: microarray RNA expression level
- FIT2 (YOR382W), Fit2p: microarray RNA expression level
- FIT3 (YOR383C), Fit3p: microarray RNA expression level

Regulator gene: YOR140W, Sfl1p
